Pathway figure: Putative Involvement of Endocrine Disruptors in the Alzheimer's Disease Via the Insulin-Regulated Aminopeptidase/GLUT4 Pathway
Paper: Putative Involvement of Endocrine Disruptors in the Alzheimer's Disease Via the Insulin-Regulated Aminopeptidase/GLUT4 Pathway. María Jesús Ramírez-Expósito, et al. Curr Neuropharmacol. 2021 Jun 23;19(7):939-956. PMC8686320, F6

Caption: bRAS associated receptors and active peptides.
